Lanthionine (cpd11577) in ModelSEED biochemistry

formula C6H12N2O4S, charge 0, mass 206.0; SMILES [NH3+][C@@H](CSC[C@H]([NH3+])C(=O)[O-])C(=O)[O-]; InChIKey DWPCPZJAHOETAG-IMJSIDKUSA-N

Synonyms: (2R,2'R)-3,3'-sulfanediylbis(2-azaniumylpropanoate); 3,3'-thiobis-L-alanine; 3,3'-thiobis-L-alanine dizwitterion; 3,3'-thiodi-L-alanine; 3,3'-thiodi-L-alanine dizwitterion; DL-lanthionine; L-lanthionine; L-lanthionine zwitterion

MetaCyc CPD-3736; ChEBI 178193

Formed in:
- H2O [inside] + ATP [inside] + Lanthionine [outside] => ADP [inside] + Phosphate [inside] + H+ [inside] + Lanthionine [inside] (rxn05597)
- H+ [inside] + Lanthionine [outside] <=> H+ [outside] + Lanthionine [inside] (rxn12527)
- 2 L-Cysteine <=> H+ + H2S + Lanthionine (rxn45530)